MC4R (melanocortin 4 receptor)
Signalling relations curated in SPIKE. Organism: Homo sapiens.

Member of: Rhodopsin-alpha (family)